# csoR to copA operon

Organism: Bacillus subtilis 168
Source: SubtiWiki

Genes in order:
1. csoR (BSU_33520): transcription repressor
2. copZ (BSU_33510): copper transport protein, metallochaperone
3. copA (BSU_33500): copper transporting ATPase
